A KEGG ortholog group

Pathways
PI3K-Akt signaling pathway (map04151)

The ortholog described above: mature T-cell proliferation-1 type B1
KEGG ortholog K16837
Symbol: MTCP1

Genes in model organisms
Homo sapiens (human): MTCP1
Mus musculus (house mouse): Mtcp1
Rattus norvegicus (rat): Mtcp1

References
Teitell MA. The TCL1 family of oncoproteins: co-activators of transformation. Nat Rev Cancer 5:640-8 (2005) doi:10.1038/nrc1672
